Cellular regulation mediated by extracellular matrix (ECM).Notes: The action of ECM components on the major signaling pathways of tyrosine kinase receptors, their links, and the outcome on tumor cell and chemotherapeutic response
Extracellular matrix as target for antitumor therapy. Revekka Harisi, et al. Onco Targets Ther. 2015;8:1387-1398. PMC4467640, F1

Cellular regulation mediated by extracellular matrix (ECM).Notes: The action of ECM components on the major signaling pathways of tyrosine kinase receptors, their links, and the outcome on tumor cell and chemotherapeutic response. Inhibition or activation of potential sites could be used for therapeutic intervention in anticancer treatment. The ECM proteins and proteoglycans, directly or after binding to integrin receptors, through PI3K/AKT/mTOR (yellow) and RAS/RAF/MEK/ERK (purple) pathways, significantly influence cell proliferation, apoptosis, and response to chemotherapeutic drug. The PI3K/AKT/mTOR pathway plays a role in regulation of p53 activity and apoptosis and controls critical proteins involved in tumor cell proliferation and migration. The pathway is also connected to the Wnt/β-catenin pathway, among many others. As a response to ECM biopolymers, the mTOR kinase regulates translation of protein synthesis of some key molecules such as cyclin D1, p27, pRb, and c-Myc. mTOR inhibitors suppress the translation of mRNAs involved in cell growth and migration. The RAS/RAF/MEK/ERK pathway can also be activated by ECM components. Phosphorylated ERKs get activated and will be translocated into the nucleus, where they phosphorylate further transcription proteins, such as Fos, Elk-1, CREB, and Gata-1. These transcription factors bind to promoter regions of many genes, like growth factor and cytokine genes, which are important in promotion of growth and prevention of apoptosis in case of different cell types. Mutations in the tumor often activate the PI3K/AKT/mTOR and RAS/RAF/MEK/ERK pathways. Inhibitors targeting these pathways could be successfully combined with chemotherapeutic drugs and/or radiotherapy that inhibit rapidly growing cancer cells.

Possible Homo sapiens genes, matched automatically to the figure's text: ILK, PDK1, MAPKAPK2, PTEN, BAD, TSC1, RHEB, MYC, MDM2, MTOR, CCND1, HIF1A, EIF4E
Possible Mus musculus genes, matched automatically to the figure's text: Ilk, ras, Pdk1, Mapkapk2, Pten, Bad, Akt2, Tsc1, Rheb, Myc, Mdm2, Mtor, Ccnd1, Hif1a, Eif4e
